Pathway figure: Transcriptional regulators of legume-rhizobia symbiosis
Paper: Transcriptional regulators of legume-rhizobia symbiosis. Carolina Rípodas, et al. Plant Signal Behav. 2014;9:e28847. PMC4091477, F1

Caption: Figure 1. Transcription factors involved in nodulation. The nodulation signaling pathway is triggered when receptors located in the plasma membrane sense rhizobia derived signals. Upon receptor activation, oscillations of calcium concentration (calcium spiking) are produced in and around the nucleus. A nuclear located calcium and calmodulin dependent protein kinase (CCaMK) has been proposed as the protein that deciphers the calcium signal. Downstream from CCaMK, several transcriptional regulators are required for symbiosis establishment. CYCLOPS interacts and is phosphorylated by CCaMK, activating its capacity to recognize the NIN promoter. Nodulation signaling 1 (NSP1) and NSP2 both encode GRAS transcription factors that are essential for nodulation and activate the expression of early nodulation genes (nodulins). NIN and ERN are also involved in the transcriptional regulation of nodulins. Members of the NF-Y gene family are also required for nodulation. NF-YB would interact with NF-YC subunit in the cytoplasm prior to the nuclear import of the heterodimer. Once inside the nucleus, they interact with NF-YA to form the functional heterotrimer that binds with high affinity to CCAAT elements. SIN1 (a member of the GRAS family) physically interacts with the C subunit of the NF-Y transcription factor in the nucleus. This putative multimeric complex participates, directly or indirectly, in the transcriptional control of cell cycle genes.
